Pathway figure: Long-Term Management of Advanced Basal Cell Carcinoma: Current Challenges and Future Perspectives
Paper: Long-Term Management of Advanced Basal Cell Carcinoma: Current Challenges and Future Perspectives. Markus V. Heppt, et al. Cancers (Basel). 2022 Oct;14(19):4547. PMC9559463, F5
Automatic matches of the figure's words to Homo sapiens gene names (unchecked): SMO, SUFU, PTCH1, CD28, LAG3, APC, IFNG, TNF

Caption: Schematic representation of the modes of action of novel drugs for basal cell carcinoma (BCC) therapy. (A) Loss-of-function mutations in PTCH1 or activating mutations in SMO activate the HH signaling pathway in BCC cells. CX-4945 acts on the terminal HH signaling components by inhibiting casein kinase CK2. Thus, the signal transduction pathway is interrupted; (B) STP705 consists of two small interfering RNA (siRNA) oligonucleotides packaged with a histidine-lysine (HK) polymer as a delivery system. The siRNA intermediates bind to an RNA-induced silencing complex (RISC), and then selectively degrade the complementary single-stranded target RNA. As the siRNA of STP705 targets the mRNA of transforming growth factor (TGF)-β1 and cyclooxygenase (Cox)-2, respectively, it downregulates the expression of TGF-β1 and COX-2, resulting in tumor growth inhibition; (C) ASN-002 functions as a recombinant adenovirus vector, delivering the human interferon (IFN)-γ gene into BCC cells. IFN-γ secretion results in a local IFN-γ concentration within the tumor; (D) the checkpoint inhibitor nivolumab blocks binding of programmed cell death protein 1 (PD-1) on T cells to its ligands programmed cell death 1 ligand 1 (PD-L1) and PD-L2 on tumor cells. Relatlimab is an antibody directed against the inhibitory molecule lymphocyte-activation gene (LAG)-3. Binding of cytotoxic T-lymphocyte-associated protein (CTLA)-4 to the B7 molecules as antagonist of CD28 on antigen-presenting cells (APCs) is blocked by ipilimumab. These checkpoint inhibitors may release the T cells from immunosuppressive mechanisms of the tumor microenvironment; (E) Daromun (L19IL2/L19TNF) consist of recombinant interleukin (IL)-2 and tumor necrosis factor (TNF)-α cytokines (respectively), fused to a human single-chain variable fragment directed against the extra-domain B (ED-B) of fibronectin (L19). After binding of the L19 moieties to the fibronectin on tumor cells, the cytokines can trigger an immune response against ED-B fibronectin-expressing tumor cells.
